Mitomycin Drug Metabolism (SMP0130772, PW132440)

Organism: Homo sapiens
Category: Metabolite Pathway / Metabolic

Description
Mitomycin is a drug that is not metabolized by the human body as determined by current research and biotransformer analysis. Mitomycin passes through the liver and is then excreted from the body mainly through the kidney.

Proteins
Solute carrier organic anion transporter family member 1B1 (SLCO1B1, Q9Y6L6)

Compounds and other labels in the diagram
Liver; Mitomycin

References
PMID 29126136, PMID 10358072, PMID 10601278, PMID 10644574